Regulated entity: BHC complex
Type: complex
Organism: Homo sapiens
Identifier: SIGNOR-C353
Members: KDM1A, HDAC1, HDAC2, PHF21A, HMG20B, RCOR1

Curated causal relations that act on it:
- HDAC1 (Histone deacetylase 1) is a component of BHC complex (complex).
  Evidence (PMID 15325272; Homo sapiens, HeLa cell, HEK-293 cell): BRAF–HDAC complex (BHC) consisting of six subunit proteins, BRAF35, BHC80, BHC110, HDAC1, HDAC2, and CoREST, has been purified from HeLa and HEK293 cells
- HDAC2 (Histone deacetylase 2) is a component of BHC complex (complex).
  Evidence (PMID 15325272; Homo sapiens, HeLa cell, HEK-293 cell): BRAF–HDAC complex (BHC) consisting of six subunit proteins, BRAF35, BHC80, BHC110, HDAC1, HDAC2, and CoREST, has been purified from HeLa and HEK293 cells
- HMG20B (SWI/SNF-related matrix-associated actin-dependent regulator of chromatin subfamily E member 1-related) is a component of BHC complex (complex).
  Evidence (PMID 15325272; Homo sapiens, HeLa cell, HEK-293 cell): BRAF–HDAC complex (BHC) consisting of six subunit proteins, BRAF35, BHC80, BHC110, HDAC1, HDAC2, and CoREST, has been purified from HeLa and HEK293 cells
- KDM1A (Lysine-specific histone demethylase 1A) is a component of BHC complex (complex).
  Evidence (PMID 15325272; Homo sapiens, HeLa cell, HEK-293 cell): BRAF–HDAC complex (BHC) consisting of six subunit proteins, BRAF35, BHC80, BHC110, HDAC1, HDAC2, and CoREST, has been purified from HeLa and HEK293 cells
- PHF21A (PHD finger protein 21A) is a component of BHC complex (complex).
  Evidence (PMID 15325272; Homo sapiens, HeLa cell, HEK-293 cell): BRAF–HDAC complex (BHC) consisting of six subunit proteins, BRAF35, BHC80, BHC110, HDAC1, HDAC2, and CoREST, has been purified from HeLa and HEK293 cells
- RCOR1 (REST corepressor 1) is a component of BHC complex (complex).
  Evidence (PMID 15325272; Homo sapiens, HeLa cell, HEK-293 cell): BRAF–HDAC complex (BHC) consisting of six subunit proteins, BRAF35, BHC80, BHC110, HDAC1, HDAC2, and CoREST, has been purified from HeLa and HEK293 cells